ABF2 regulon
Arabidopsis thaliana, PlantRegMap

Regulator gene: AT1G45249, abscisic acid responsive elements-binding factor 2

Targets (1):
- LTI65 (AT5G52300), CAP160 protein: FunTFBS, literature, motif, motif_CE, motif_DGF (seedling)
